CCR5 (C-C motif chemokine receptor 5)
Homo sapiens, PhosphoSitePlus regulatory sites

Protein type: GPCR, family 1; Membrane protein, integral; Membrane protein, multi-pass; Motility/polarity/chemotaxis; Receptor, GPCR; Receptor, cytokine
UniProt: P51681

Modified sites with a known effect (5):
- S336 phosphorylation: QEAPERAsSVYTRST | function: molecular association, regulation; receptor desensitization, altered; receptor internalization, altered; activity, inhibited | protein binding: ARRB1 (induced); ARRB2 (induced) | PMID 10085131; 11782464; 12065593
- S337 phosphorylation: EAPERASsVYTRSTG | function: molecular association, regulation; receptor desensitization, altered; receptor internalization, altered | protein binding: ARRB1 (induced); ARRB2 (induced) | PMID 10085131; 11782464; 12065593
- Y339 phosphorylation: PERASSVyTRSTGEQ | function: phosphorylation | note: necessary for vaccina virus infection and subsequent ERK, IRS-2, and GRB2 phosphorylation | PMID 16809330
- S342 phosphorylation: ASSVYTRsTGEQEIS | function: molecular association, regulation; receptor desensitization, altered; receptor internalization, altered | protein binding: ARRB1 (induced); ARRB2 (induced) | PMID 10085131; 11782464; 12065593
- S349 phosphorylation: STGEQEIsVGL____ | function: molecular association, regulation; receptor desensitization, altered; receptor internalization, altered; activity, inhibited | protein binding: ARRB1 (induced); ARRB2 (induced) | PMID 10085131; 11782464; 12065593; 21148810
